Organism: Homo sapiens
Source: CORUM
Cell line: B-lymphocytes; HEK293 cells
Purification: coimmunoprecipitation; fluorescent resonance energy transfer
Reference: PMID 34313548

Subunits (2):
- CD38 (CD38 molecule): ADP-ribosyl cyclase/cyclic ADP-ribose hydrolase 1
- LRRK2 (leucine rich repeat kinase 2): Leucine-rich repeat serine/threonine-protein kinase 2

Complex: CD38-LRRK2 complex
Results mechanistically and functionally link CD38 and LRRK2 as upstream activators of TFEB (transcription factor EB), a host defense transcription factor and the master transcriptional regulator of the autophagy/lysosome machinery.
Functions: plasma membrane; signal transduction; regulation of autophagic cell death
